MNXR179168: CMP glycosylase

Reaction: CMP + H2O = alpha-D-ribofuranose 5-phosphate + cytidine
Not balanced or not checked.
Compounds:
- CMP (MNXM1103302; chebi:60377), C9H12N3O8P, charge -2, SMILES NC1=NC(=O)N([C@@H]2O[C@H](COP(=O)([O-])[O-])[C@@H](O)[C@H]2O)C=C1
- H2O (WATER; mnx:WATER), H2O, charge 0, SMILES [H]O[H]
- alpha-D-ribofuranose 5-phosphate (MNXM1363910; chebi:18189), C5H11O8P, charge 0, SMILES O=P(O)(O)OC[C@H]1O[C@H](O)[C@H](O)[C@@H]1O
- cytidine (MNXM1363925; chebi:17562), C9H13N3O5, charge 0, SMILES NC1=NC(=O)N([C@@H]2O[C@H](CO)[C@@H](O)[C@H]2O)C=C1

The same reaction in each source database:
- ModelSEED rxn30205 (CMP glycosylase; U23): H2O + CMP = Cytidine + alpha-D-Ribose 5-phosphate
